EC 4.2.1.97: phaseollidin hydratase

Reaction catalysed:
- phaseollidin hydrate = phaseollidin + H2O
Comments:
- The enzyme from Fusarium solani, which is distinct from EC 4.2.1.95, hydrates the methylbutenyl side-chain of the isoflavonoid phytoalexin, phaseollidin.
Class: Lyases (EC 4.-.-.-) > Carbon-oxygen lyases (EC 4.2.-.-) > Hydro-lyases (EC 4.2.1.-)
Rhea reactions: phaseollidin hydrate = phaseollidin + H2O (RHEA:19769)
